Pathway: nitric oxide reduction
Organism: Salmonella paratyphi A (strain ATCC 9150 / SARB42)

Class: Nitrogen metabolism

Member: Anaerobic nitric oxide reductase transcription regulator NorR, gene norR (SPA2697), UniProt Q5PF20
  Function: Required for the expression of anaerobic nitric oxide (NO) reductase, acts as a transcriptional activator for at least the norVW operon. Activation also requires sigma-54.
  Evidence for the pathway: by sequence model
Member: Anaerobic nitric oxide reductase flavorubredoxin, gene norV (SPA2698), UniProt Q5PF19
  Cofactors: Fe cation, FMN
  Location: Cytoplasm
  Function: Anaerobic nitric oxide reductase; uses NADH to detoxify nitric oxide (NO), protecting several 4Fe-4S NO-sensitive enzymes. Has at least 2 reductase partners, only one of which (NorW, flavorubredoxin reductase) has been identified. NO probably binds to the di-iron center; electrons enter from the NorW at rubredoxin and are transferred sequentially to the FMN center and the di-iron center. Also able to function as an aerobic oxygen reductase.
  Evidence for the pathway: by sequence model
Member: Nitric oxide reductase FlRd-NAD(+) reductase, gene norW (SPA2699), UniProt Q5PF36, EC 1.18.1.-
  2 reduced [nitric oxide reductase rubredoxin domain] + NAD(+) + H(+) = 2 oxidized [nitric oxide reductase rubredoxin domain] + NADH [RHEA:42960]
  Cofactors: FAD
  Location: Cytoplasm
  Function: One of at least two accessory proteins for anaerobic nitric oxide (NO) reductase. Reduces the rubredoxin moiety of NO reductase.
  Evidence for the pathway: by sequence model
